2-hydroxy-6-oxo-(2'-aminophenyl)-hexa-2,4-dienoate benzoylhydrolase
KEGG reaction R05365

Equation:
2-Hydroxy-6-oxo-(2'-aminophenyl)-hexa-2,4-dienoate + H2O <=> 2-Hydroxy-2,4-pentadienoate + Anthranilate

Compounds:
  H2O (C00001, H2O)
  Anthranilate (C00108, C7H7NO2)
  2-Hydroxy-2,4-pentadienoate (C00596, C5H6O3)
  2-Hydroxy-6-oxo-(2'-aminophenyl)-hexa-2,4-dienoate (C08062, C12H11NO4)

Substrate-product pairs:
  2-Hydroxy-2,4-pentadienoate / 2-Hydroxy-6-oxo-(2'-aminophenyl)-hexa-2,4-dienoate (RC00753)
  Anthranilate / 2-Hydroxy-6-oxo-(2'-aminophenyl)-hexa-2,4-dienoate (RC00757)

Pathways:
  Dioxin degradation (map00621)
  Metabolic pathways (map01100)
  Microbial metabolism in diverse environments (map01120)
  Degradation of aromatic compounds (map01220)

Modules:
  Carbazole degradation, carbazole => 2-oxopent-4-enoate + anthranilate (M00544)

Enzymes:
  2-hydroxy-6-oxo-6-(2-aminophenyl)hexa-2,4-dienoate hydrolase (EC 3.7.1.13)

Orthologs:
  2-hydroxy-6-oxo-6-(2'-aminophenyl)hexa-2,4-dienoate hydrolase (carC, K15756)

Cross-references:
  RHEA: 27873
